A biosynthetic gene cluster
Organism: Corallococcus coralloides 1071 (NCBI taxon 184914)
Biosynthetic class: NRPS, Type I (thioesterases mxvF (Type II); release by hydrolysis)
Locus: OQ092403.1, positions 1-66498. Evidence linking the locus to the compound: Knock-out studies
Annotation: completeness complete, quality questionable.

Genes, in cluster order
mxvK (WCB70653.1; 507 aa, + strand): ABC transporter ATPase. predicted role: transport
mxvJ (WCB70652.1; 536 aa, - strand): Tyrosine aminomutase
mxvI (WCB70650.1; 612 aa, - strand): ABC transporter permease. predicted role: transport
mxvH (WCB70651.1; 543 aa, - strand): putative beta-hydroxylase
mxvG (WCB70656.1; 76 aa, - strand): MbtH-like protein. predicted role: biosynthetic, additional
mxvF (WCB70654.1; 283 aa, + strand): Type II thioesterase. predicted role: biosynthetic, additional; domain order Thioesterase
mxvA (WCB70648.1; 3578 aa, + strand): NRPS modules 1-3. predicted role: biosynthetic; domain order Condensation_LCL - AMP-binding - PCP - Condensation_DCL - AMP-binding - PCP - Condensation_LCL - AMP-binding - nMT - PCP
mxvB (WCB70655.1; 172 aa, + strand): NRPS. predicted role: biosynthetic, additional; domain order PCP
mxvC (WCB70646.1; 8343 aa, + strand): NRPS modules 4-9. predicted role: biosynthetic; domain order Condensation_LCL - AMP-binding - PCP - Epimerization - TIGR01720 - Condensation_DCL - AMP-binding - PCP - Epimerization - TIGR01720 - Condensation_DCL - AMP-binding - PCP - Condensation_LCL - AMP-binding - PCP - Epimerization - TIGR01720 - Condensation_DCL - AMP-binding - PCP - Condensation_DCL - AMP-binding - PCP - Epimerization - TIGR01720 - NRPS-COM_Cterm
mxvD (WCB70647.1; 5222 aa, + strand): NRPS modules 10-13. predicted role: biosynthetic; domain order NRPS-COM_Nterm - Condensation_DCL - AMP-binding - PCP - Condensation_LCL - AMP-binding - PCP - Epimerization - TIGR01720 - Condensation_DCL - AMP-binding - PCP - Condensation_DCL - AMP-binding - PCP - Epimerization - TIGR01720
mxvE (WCB70649.1; 1981 aa, + strand): NRPS module 13 and terminal condensation domain. predicted role: biosynthetic; domain order NRPS-COM_Nterm - Condensation_DCL - AMP-binding - PCP - Epimerization - Condensation_DCL

References: doi:10.1021/jacs.2c08816

This cluster makes myxovalargin A (MIBiG BGC0002760).

Compounds
myxovalargin A: C81H137N21O17, 1676.0500 Da; SMILES CC(C)CC(N/C(C(N[C@H](C(N(C)[C@@H](C)C(N[C@H](C(C)C)C(N[C@H](C(C)C)C(N[C@H](C1=CC=C(O)C=C1)CC(N[C@H](C(C)C)C(N/C(C(N[C@H](CCCNC(N)=N)C(N[C@@H](C(C)C)C(N[C@H](C(C)C)C(N/C(C(N[C@H](C)C(N[C@H](C(C)(O)C)C(NCCCCNC(N)=N)=O)=O)=O)=C(CC)\C)=O)=O)=O)=O)=C(C)\C)=O)=O)=O)=O)=O)=O)C)=O)=C(C)\C)=O; bioactivity: antibacterial; structure evidence: NMR; database ids pubchem:137628402